Caption: A section of the proposed monolignol biosynthetic pathway in Populus spp. The H, C, G, and S refer to the type of subunits in lignin, 4-hydroxyphenyl, catechyl, guaiacyl, and syringyl, respectively. Reaction A indicates 4CL activity for the formation of 4-coumaroyl-CoA from 4-coumaric acid, and reaction B indicates 4CL activity for the formation of caffeoyl-CoA from caffeic acid. C4H, cinnamate 4-hydroxylase; C3H, p-coumarate 3-hydroxylase; C3′H, p-coumaroyl shikimate 3′-hydroxylase; 4CL, 4-coumarate CoA ligase; HCT, 4-hydroxycinnamoyl-CoA:shikimic acid hydroxycinnamoyl transferase; CSE, caffeoyl shikimate esterase. Enzymes in parenthesis indicate the distinguished reactions for the specific hydroxylation of monolignols.
Paper: Enzyme Complexes of Ptr4CL and PtrHCT Modulate Co-enzyme A Ligation of Hydroxycinnamic Acids for Monolignol Biosynthesis in Populus trichocarpa. Chien-Yuan Lin, et al. Front Plant Sci. 2021;12:727932. PMC8527181, F1
Pathway figure: Enzyme Complexes of Ptr4CL and PtrHCT Modulate Co-enzyme A Ligation of Hydroxycinnamic Acids for Monolignol Biosynthesis in Populus trichocarpa
